Receptor: CASR
Organism: Homo sapiens
Protein name: Extracellular calcium-sensing receptor

Ligands in cell-cell communication lists:
Calcium: listed by MEBOCOST, MetaLinksDB; metabolite receptor; metabolite binding; score 929; metabolite activation
L-Tryptophan: listed by MEBOCOST, MetaLinksDB; metabolite receptor; metabolite activation; metabolite inhibition
AGT (Angiotensinogen): listed by NicheNet v1; predicted
APLN (Apelin): listed by NicheNet v1; predicted
AVP (Vasopressin-neurophysin 2-copeptin): listed by NicheNet v1; predicted
C5 (Complement C5): listed by NicheNet v1; predicted
CCK (Cholecystokinin): listed by NicheNet v1; predicted
CCL19 (C-C motif chemokine 19): listed by NicheNet v1; predicted
CCL20 (C-C motif chemokine 20): listed by NicheNet v1; predicted
CCL21 (C-C motif chemokine 21): listed by NicheNet v1; predicted
CCL25 (C-C motif chemokine 25): listed by NicheNet v1; predicted
CCL27 (C-C motif chemokine 27): listed by NicheNet v1; predicted
CCL28 (C-C motif chemokine 28): listed by NicheNet v1; predicted
CCL5 (C-C motif chemokine 5): listed by NicheNet v1; predicted
CORT (Cortistatin): listed by NicheNet v1; predicted
CXCL10 (C-X-C motif chemokine 10): listed by NicheNet v1; predicted
CXCL11 (C-X-C motif chemokine 11): listed by NicheNet v1; predicted
CXCL12 (Stromal cell-derived factor 1): listed by NicheNet v1; predicted
CXCL13 (C-X-C motif chemokine 13): listed by NicheNet v1; predicted
CXCL16 (C-X-C motif chemokine 16): listed by NicheNet v1; predicted
CXCL2 (C-X-C motif chemokine 2): listed by NicheNet v1; predicted
CXCL3 (C-X-C motif chemokine 3): listed by NicheNet v1; predicted
CXCL5 (C-X-C motif chemokine 5): listed by NicheNet v1; predicted
CXCL6 (C-X-C motif chemokine 6): listed by NicheNet v1; predicted
CXCL9 (C-X-C motif chemokine 9): listed by NicheNet v1; predicted
EDN1 (Endothelin-1): listed by NicheNet v1; predicted
EDN2 (Endothelin-2): listed by NicheNet v1; predicted
EDN3 (Endothelin-3): listed by NicheNet v1; predicted
F2 (Prothrombin): listed by NicheNet v1; predicted
FLNA (Filamin-A): listed by Cellinker (via LIANA)
GAL (Galanin peptides): listed by NicheNet v1; predicted
GAST (Gastrin): listed by NicheNet v1; predicted
GCG (Pro-glucagon): listed by NicheNet v1; predicted
GHRL (Appetite-regulating hormone): listed by NicheNet v1; predicted
GNRH1 (Progonadoliberin-1): listed by NicheNet v1; predicted
GRP (Gastrin-releasing peptide): listed by NicheNet v1; predicted
Glutathione: listed by MEBOCOST; metabolite receptor; PMID 35054903
HCRT (Hypocretin neuropeptide precursor): listed by NicheNet v1; predicted
INSL5 (Insulin-like peptide INSL5): listed by NicheNet v1; predicted
L-Arginine: listed by MetaLinksDB; metabolite activation; score 934
L-Glutamic acid: listed by MetaLinksDB; metabolite binding; score 943
L-trans-alpha-Amino-2-carboxycyclopropaneacetic acid: listed by MetaLinksDB; metabolite binding; score 309
LNX1 (E3 ubiquitin-protein ligase LNX): listed by Cellinker (via LIANA)
NMB (Neuromedin-B): listed by NicheNet v1; predicted
NPFF (Pro-FMRFamide-related neuropeptide FF): listed by NicheNet v1; predicted
NPY (Pro-neuropeptide Y): listed by NicheNet v1; predicted
NTS (Neurotensin/neuromedin N): listed by NicheNet v1; predicted
OXT (Oxytocin-neurophysin 1 proprotein): listed by NicheNet v1; predicted
Oxidized glutathione: listed by MEBOCOST; metabolite receptor; PMID 35054903
PDYN (Proenkephalin-B): listed by NicheNet v1; predicted
PENK (Proenkephalin-A): listed by NicheNet v1; predicted
PF4 (Platelet factor 4): listed by NicheNet v1; predicted
PMCH (Pro-MCH): listed by NicheNet v1; predicted
PNOC (Prepronociceptin): listed by NicheNet v1; predicted
POMC (Pro-opiomelanocortin): listed by NicheNet v1; predicted
PPBP (Platelet basic protein): listed by NicheNet v1; predicted
PPY (Pancreatic polypeptide prohormone): listed by NicheNet v1; predicted
PROK1 (Prokineticin-1): listed by NicheNet v1; predicted
PYY (Peptide YY): listed by NicheNet v1; predicted
QRFP (Orexigenic neuropeptide QRFP): listed by NicheNet v1; predicted
RLN3 (Relaxin-3): listed by NicheNet v1; predicted
SAA1 (Serum amyloid A-1 protein): listed by NicheNet v1; predicted
SST (Somatostatin): listed by NicheNet v1; predicted
Spermine: listed by MEBOCOST; metabolite receptor
TRH (Pro-thyrotropin-releasing hormone): listed by NicheNet v1; predicted
UTS2 (Urotensin-2): listed by NicheNet v1; predicted
UTS2B (Urotensin-2B): listed by NicheNet v1; predicted
XCL1 (Lymphotactin): listed by NicheNet v1; predicted
XCL2 (Cytokine SCM-1 beta): listed by NicheNet v1; predicted